(2R)-2-octyl-3-oxododecanoate (cpd35730) in ModelSEED biochemistry

formula C20H37O3, charge -1, mass 325.51; SMILES CCCCCCCCCC(=O)[C@@H](CCCCCCCC)C(=O)[O-]; InChIKey HLODEQZJGCMBLR-GOSISDBHSA-M

MetaCyc CPD-19860

Formed in:
- NADP + (2R,3S)-2-octyl-3-hydroxydodecanoate <=> NADPH + H+ + (2R)-2-octyl-3-oxododecanoate (rxn41552)
- H2O + 2 Decanoyl-CoA <=> 2 CoA + H+ + (2R)-2-octyl-3-oxododecanoate (rxn45332)